Reactions and enzymes of one metabolic pathway
- 4-hydroxybenzoate polyprenyltransferase (EC 2.5.1.39) [Homo sapiens COQ2, UBIAD1; Mus musculus Coq2, Ubiad1; Saccharomyces cerevisiae S288C COQ2; Escherichia coli K-12 ubiA; Arabidopsis thaliana PPT1]; 4-hydroxybenzoate geranyltransferase (EC 2.5.1.93): a polyprenyl diphosphate + 4-hydroxybenzoate = diphosphate + a 4-hydroxy-3-polyprenylbenzoate
   note: general reaction (see R05616, R07273 and R05615); 4-hydroxybenzoate geranyltransferase; natural substrates
   ids: KEGG R05000,R09040; MetaCyc RXN-8920; SABIO-RK 15707; BRENDA BR47433
- no enzyme assigned: 3-geranyl-4-hydroxybenzoate = geranylhydroquinone + CO2
   note: natural substrates
   ids: MetaCyc RXN-8921
- geranylhydroquinone 3''-hydroxylase (EC 1.14.14.174): geranylhydroquinone + reduced [NADPH-hemoprotein reductase] + dioxygen = 3''-hydroxy-geranylhydroquinone + oxidized [NADPH-hemoprotein reductase] + H2O
   note: natural substrates, generic, protein
   ids: MetaCyc RXN-8922
- no enzyme assigned: deoxyshikonin + H2O + oxidized electron carrier = shikonin + reduced two electron carrier
   note: natural substrates, generic
   ids: MetaCyc RXN-8924
- no enzyme assigned: 3''-Hydroxy-geranylhydroquinone <=> Deoxyshikonin
   note: The exact nature of this reaction has not been characterized.; natural substrates
   ids: KEGG R09043; MetaCyc RXN-8923
Gene names in square brackets are Swiss-Prot proteins with that EC number.

Pathway: shikonin biosynthesis (MetaCyc pathway; reactions matched in BKMS-react)